Galactoside alpha-(1,2)-fucosyltransferase 2 (gene FUT2, UniProt O77486, HMDBP13564); also called Alpha(1,2)FT 2, Fucosyltransferase 2, GDP-L-fucose:beta-D-galactoside 2-alpha-L-fucosyltransferase 2, Type 1 galactoside alpha-(1,2)-fucosyltransferase FUT2, Type 2 galactoside alpha-(1,2)-fucosyltransferase FUT2

Organism: Gorilla gorilla gorilla
EC: 2.4.1.69, 2.4.1.344
Specific function: Catalyzes the transfer of L-fucose, from a guanosine diphosphate-beta-L-fucose, to the terminal galactose on both O- and N-linked glycans chains of cell surface glycoproteins and glycolipids and the resulting epitope regulates several processes such as cell-cell interaction including host-microbe interaction, cell surface expression and cell proliferation. Preferentially fucosylates gangliosides GA1 and GM1 in the antrum, cecum and colon and in the female reproductive organs. Fucosylated host glycoproteins or glycolipids mediate interaction with intestinal microbiota influencing its composition. Creates a soluble precursor oligosaccharide FuC-alpha ((1,2)Galbeta-) called the H antigen which is an essential substrate for the final step in the soluble ABO blood group antigen synthesis pathway.
Domains: Glyco_transf_11 (PF01531)

Pathways:
protein glycosylation

Associated metabolites:
Globo-H

Gene Ontology:
Biological process: protein glycosylation; fucosylation; glycolipid metabolic process; regulation of cell adhesion; carbohydrate metabolic process; regulation of endothelial cell proliferation
Cellular component: Golgi cisterna membrane; integral to membrane
Molecular function: galactoside 2-alpha-L-fucosyltransferase activity; alpha-(1,2)-fucosyltransferase activity

References:
PMID 10723735